HIVEP1 (Homo sapiens): relations recorded in PhosphoSitePlus

HIVEP1 has its phosphorylation controlled by CHEK1 [PMID 18669648, 19651622, 19690332, 20068231, 20363803, 21712546 and 10 more].